Impaired recruitment , Population trajectory
Key event 1136, AOP-Wiki

Level of organisation: Population
Component: process population growth rate (PCO:0000008), action decreased
Upstream events: Reduced fitness or even mortality, Acidosis, hypovolemic shock and organ dysfunction

Part of:
- Anticoagulant rodenticide inhibition of vitamin K epoxide reductase resulting coagulopathy and hemorrhage (AOP 187, as adverse outcome)